ALPL (alkaline phosphatase, liver/bone/kidney)
Signalling relations curated in SPIKE. Organism: Homo sapiens.

Interacts with: EIF4A2 (IP) [PMID 17353931]